Regulator: RBM14 (RNA binding motif protein 14)
Species: Homo sapiens
Database: CollecTRI2
Regulator class: transcription cofactor
Content: signed links from curated resources and from text mining of abstracts (ExTRI2); counts in brackets are statements of an increase or a decrease

Activated targets (4):
- BMP1 (bone morphogenetic protein 1): ExTRI2; PMID 31636951
- KLK3 (kallikrein related peptidase 3): ExTRI2 (3 up, 0 down); PMID 37806532
- NANOG (Nanog homeobox): ExTRI2; PMID 31636951
- TMED2 (transmembrane p24 trafficking protein 2): ExTRI2 (2 up, 0 down); PMID 25589658

Repressed targets (4):
- AXIN2 (axin 2): ExTRI2; PMID 19585539
- MAPT (microtubule associated protein tau): ExTRI2; PMID 19416963
- MYC (MYC proto-oncogene, bHLH transcription factor): ExTRI2 (0 up, 2 down); PMID 18829545, 24567374
- SOX6 (SRY-box transcription factor 6): ExTRI2; PMID 17337438

Targets with no sign in the literature, given a positive sign by the database's default rules (5):
- IFIT2 (interferon induced protein with tetratricopeptide repeats 2): ExTRI2; PMID 35232977
- IFIT3 (interferon induced protein with tetratricopeptide repeats 3): ExTRI2; PMID 35232977
- RBM4 (RNA binding motif protein 4): ExTRI2; PMID 19416963
- TLR4 (toll like receptor 4): ExTRI2; PMID 36339704
- ZFYVE27 (zinc finger FYVE-type containing 27): ExTRI2; PMID 28257890
